MNXR201672: reaction in the MetaNetX namespace

Reaction: glycodeoxycholate [side 1] + 2 Na(+) [side 1] = glycodeoxycholate [side 2] + 2 Na(+) [side 2]
Mass and charge balanced. Transport between compartments.
Compounds:
- glycodeoxycholate (MNXM1108524; chebi:82982), C26H42NO5, charge -1, SMILES C[C@H](CCC(=O)NCC(=O)[O-])[C@H]1CC[C@H]2[C@@H]3CC[C@@H]4C[C@H](O)CC[C@]4(C)[C@H]3C[C@H](O)[C@]12C
- Na(+) (MNXM27; chebi:29101), Na, charge 1, SMILES [Na+]

The same reaction in each source database:
- Rhea 72055: glycodeoxycholate(out) + 2 Na(+)(out) = glycodeoxycholate(in) + 2 Na(+)(in)
